A glycan

[Properties]
Mass: 474.4
Composition: (Gal)2 (Xyl)1

The glycan described above: (Gal)2 (Xyl)1
KEGG glycan G08604

[Cross-references]
CCSD
GlyTouCan: G90334ZP
JCGGDB: JCGG-STR014119
